Regulon: NmlR regulon
Organism: Burkholderia cepacia AMMD
Source: RegPrecise 3
Regulator type: Transcription factor
Regulation mode: activator
Size: 2 genes in 1 operons
Method: comparative genomics reconstruction; positions are relative to the first gene's start codon
Biological process: Carbonyl stress response
Effector: Diamide
Regulator family: MerR
Regulator locus tag: Bamb_1782
Regulog: NmlR - Burkholderia

Regulated operons:
- nmlR-pcaC. Site: CTTAGAGTGAACTCTAAC at -37 (score 6.1). Genes: nmlR (Bamb_1782): Carbonyl stress transcriptional regulator, MerR family; pcaC (Bamb_1781): 4-carboxymuconolactone decarboxylase (EC 4.1.1.44).
